Schematic representation of the TCA cycle and the GABA shunt which provides an alternative pathway for conversion of AKG to succinate
Astrocytic Control of Biosynthesis and Turnover of the Neurotransmitters Glutamate and GABA. Arne Schousboe, et al. Front Endocrinol (Lausanne). 2013;4:102. PMC3744088, F1

Schematic representation of the TCA cycle and the GABA shunt which provides an alternative pathway for conversion of αKG to succinate. (*) Please note that glutamate decarboxylase is localized in the cytosol whereas all other enzymes depicted are mitochondrial. αKG, α-ketoglutarate; SSADH, succinate-semialdehyde; GABA-T, GABA-transaminase; GABA, γ-aminobutyrate; GAD, glutamate decarboxylase; Glu, glutamate.
